Organism: Escherichia coli K-12

## Function
Carrier of the growing fatty acid chain in fatty acid biosynthesis.

Enzyme or complex: (3R)-3-hydroxymyristoyl-[acp]  (Acyl carrier protein, acpP, UniProt P0A6A8)